Ubiquinone biosynthesis in Acinetobacter baumannii (strain ATCC 17978 / DSM 105126 / CIP 53.77 / LMG 1025 / NCDC KC755 / 5377)

Class: Cofactor biosynthesis

Member: 3-demethoxyubiquinol 3-hydroxylase, gene coq7 (A1S_2134), UniProt A3M6L7, EC 1.14.99.60
  a 5-methoxy-2-methyl-3-(all-trans-polyprenyl)benzene-1,4-diol + AH2 + O2 = a 3-demethylubiquinol + A + H2O [RHEA:50908]
  Cofactors: Fe cation
  Location: Cell membrane; Peripheral membrane protein
  Evidence for the pathway: by sequence model
Member: Probable chorismate pyruvate-lyase, gene ubiC (A1S_2350), UniProt A3M775, EC 4.1.3.40
  chorismate = 4-hydroxybenzoate + pyruvate [RHEA:16505]
  Location: Cytoplasm
  Evidence for the pathway: by sequence model
